Ortholog: corticotropin-releasing hormone
KEGG ortholog K05256
Symbol: CRH

Pathways
cAMP signaling pathway (map04024)
Neuroactive ligand-receptor interaction (map04080)
Hormone signaling (map04081)
Long-term depression (map04730)
map04900 (map04900)
Cushing syndrome (map04934)
Alcoholism (map05034)

Functional classification
KEGG Orthology (KO) > Brite Hierarchies > Protein families: signaling and cellular processes > Cytokines and neuropeptides
Cytokines and neuropeptides > Neuropeptides > GPCR binding

Genes in model organisms
Homo sapiens (human): CRH
Mus musculus (house mouse): Crh
Rattus norvegicus (rat): Crh
Danio rerio (zebrafish): crhb, crha

References
Perrin MH and Vale WW. Corticotropin releasing factor receptors and their ligand family. Ann N Y Acad Sci 885:312-28 (1999) doi:10.1111/j.1749-6632.1999.tb08687.x
Shibahara S et al. Isolation and sequence analysis of the human corticotropin-releasing factor precursor gene. EMBO J 2:775-9 (1983) PMID:6605851
